Regulon: ArgR regulon
Organism: Streptomyces scabiei 87.22
Source: RegPrecise 3
Regulator type: Transcription factor
Regulation mode: repressor (activator)
Size: 8 genes in 4 operons
Method: comparative genomics reconstruction; positions are relative to the first gene's start codon
Biological process: Arginine biosynthesis
Effector: Arginine
Regulator family: ArgR
Regulator locus tag: SCAB_74241
Regulog: ArgR - Streptomycetaceae

Regulated operons:
- argG. Sites: CTTTGCATGATCATGCGTTG at -37 (score 5.5); TCATGCGTTGGCGTGCATAA at -27 (score 3.7). Genes: argG (SCAB_44121): Argininosuccinate synthase (EC 6.3.4.5).
- argC-argJ-argB-argD-argR. Sites: GATTGCATAAACGTGCAGCG at -55 (score 4.2); AAACGTATAGTCATGCCATC at -35 (score 4.6). Genes: argC (SCAB_74201): N-acetyl-gamma-glutamyl-phosphate reductase (EC 1.2.1.38); argJ (SCAB_74211): Glutamate N-acetyltransferase (EC 2.3.1.35) / N-acetylglutamate synthase (EC 2.3.1.1); argB (SCAB_74221): Acetylglutamate kinase (EC 2.7.2.8); argD (SCAB_74231): Acetylornithine aminotransferase (EC 2.6.1.11); argR (SCAB_74241): Arginine metabolism transcriptional regulator ArgR, ArgR family.
- SCO1086. Site: GACTGCATAGATATACGGTC at -71 (score 4.2). Genes: SCO1086 (SCAB_82621): Putative transglutaminase.
- argH. Sites: TCATGCAGAGTTCTGCATAC at -71 (score 4); TTCTGCATACTCATGCATGA at -61 (score 5.3). Genes: argH (SCAB_74301): Argininosuccinate lyase (EC 4.3.2.1).
